ADP-ribose pyrophosphatase (nudF, PA4971); also called ADP-ribose diphosphatase, ADP-ribose phosphohydrolase, ASPPase, Adenosine diphosphoribose pyrophosphatase, ADPR-PPase

Organism: Pseudomonas aeruginosa PAO1
Location: Cytoplasmic
General function: Involved in hydrolase activity, acting on acid anhydrides, in phosphorus-containing anhydrides
Specific function: Acts on ADP-mannose and ADP-glucose as well as ADP- ribose. Prevents glycogen biosynthesis. The reaction catalyzed by this enzyme is a limiting step of the gluconeogenic process

Metabolites:
Adenosine diphosphate ribose; Adenosine monophosphate; D-Ribose-5-phosphate; Hydrogen ion; Water

Gene Ontology:
Function: binding; catalytic activity; cation binding; hydrolase activity; hydrolase activity, acting on acid anhydrides; hydrolase activity, acting on acid anhydrides, in phosphorus-containing anhydrides; ion binding; metal ion binding